Organism: Homo sapiens
Source: CollecTRI2
Regulator class: other regulator or complex
Content: signed links from curated resources and from text mining of abstracts (ExTRI2); counts in brackets are statements of an increase or a decrease

Activated targets (1):
- INS (insulin): SIGNOR (2 up, 0 down); PMID 12783165

Repressed targets (1):
- GCG (glucagon): SIGNOR (0 up, 3 down); PMID 12783165

Regulator: PDHX (pyruvate dehydrogenase complex component X)
